# S-adenosyl-L-methionine:bergaptol O-methyltransferase
KEGG reaction R02882

[Equation]
S-Adenosyl-L-methionine + Bergaptol <=> S-Adenosyl-L-homocysteine + Bergapten

[Compounds]
- S-Adenosyl-L-methionine (C00019, C15H22N6O5S)
- S-Adenosyl-L-homocysteine (C00021, C14H20N6O5S)
- Bergaptol (C00758, C11H6O4)
- Bergapten (C01557, C12H8O4)

[Substrate-product pairs]
- S-Adenosyl-L-methionine / S-Adenosyl-L-homocysteine (RC00003)
- Bergaptol / Bergapten (RC00392)

[Pathways]
- Biosynthesis of various plant secondary metabolites (map00999)
- Biosynthesis of secondary metabolites (map01110)

[Enzymes]
- 5-hydroxyfuranocoumarin 5-O-methyltransferase (EC 2.1.1.69)

[Orthologs]
- 5-hydroxyfuranocoumarin 5-O-methyltransferase (BMT, K21550)

[Cross-references]
- RHEA: 11811
